Curated chemical-gene interactions, Comparative Toxicogenomics Database
Organism: Gadus morhua

The compound results in increased activity of protein:
- CYP1A (PMID 21239060)

Compound: Polycyclic Aromatic Hydrocarbons (MeSH D011084)
